Left side:
- 5-hydroxymethyl-dCMP [5-hydroxymethyldeoxycytidylate(2−)]: CHEBI:57962; formula C10H14N3O8P, charge -2; SMILES Nc1nc(=O)n([C@H]2C[C@H](O)[C@@H](COP(=O)([O-])[O-])O2)cc1CO
- H2O [water]: CHEBI:15377; formula H2O, charge 0; SMILES O
- H(+) [hydron]: CHEBI:15378; formula H, charge 1; SMILES [H+]
Right side:
- 5-hydroxymethyl-dUMP [5-hydroxymethyluridine-2'-deoxy-5'-phosphate(2−)]: CHEBI:90409; formula C10H13N2O9P, charge -2; SMILES O=c1[nH]c(=O)n([C@H]2C[C@H](O)[C@@H](COP(=O)([O-])[O-])O2)cc1CO
- NH4(+) [ammonium]: CHEBI:28938; formula H4N, charge 1; SMILES [NH4+]
Reaction SMILES (left to right): NC1=NC(=O)N([C@H]2C[C@H](O)[C@@H](COP(=O)([O-])[O-])O2)C=C1CO.[H]O[H].[H+]>>O=C1NC(=O)N([C@H]2C[C@H](O)[C@@H](COP(=O)([O-])[O-])O2)C=C1CO.[H][N+]([H])([H])[H]
Status: approved, chemically balanced.

Enzymes curated in Swiss-Prot (4 proteins, 4 organisms):
- Homo sapiens (Human): DCTD, Deoxycytidylate deaminase (P32321; physiological direction left-to-right; experimental; PMID:33833118)
- Mus musculus (Mouse): Dctd, Deoxycytidylate deaminase (Q8K2D6; physiological direction left-to-right; by similarity)
- Pongo abelii (Sumatran orangutan) (Pongo pygmaeus abelii): DCTD, Deoxycytidylate deaminase (Q5RC69; physiological direction left-to-right; by similarity)
- Rattus norvegicus (Rat): Dctd, Deoxycytidylate deaminase (Q5M9G0; physiological direction left-to-right; by similarity)

Literature: PMID:33833118

These participants make up RHEA:77175: 5-hydroxymethyl-dCMP + H2O + H(+) = 5-hydroxymethyl-dUMP + NH4(+)
